Caption: (a) Fucose metabolic pathways in Bacteroidales species. Red: fucose utilization system; Black: GDP-fucose de novo biosynthetic pathway; Green: GDP-fucose salvage pathway. (b) A chemical strategy for the detection and enrichment of fucosylated glycoproteins in Bacteroidales.
Paper: Metabolic Labeling of Fucosylated Glycoproteins in Bacteroidales species. Christen Besanceney-Webler, et al. Bioorg Med Chem Lett. ;21(17):4989-4992. PMC3156311, F1
Pathway figure: Metabolic Labeling of Fucosylated Glycoproteins in Bacteroidales species
